LILRB3 (Homo sapiens): relations recorded in Comparative Toxicogenomics Database
This database curates links between chemicals and genes. Its gene-to-gene pairs are inferred by rule, often only because both genes are linked to the same chemical, so the cited papers may not show a direct effect.

LILRB3 has its expression controlled by IFNA1 [PMID 20370541]; IFNA13 [PMID 20370541].
LILRB3 is affected by aflatoxin B1 [PMID 27153756]; all-trans-retinoic acid [PMID 16054129]; azoxystrobin [PMID 33512557]; benzo[a]pyrene [PMID 20106945]; chloropicrin [PMID 26352163]; methotrexate [PMID 17400583, 24449571]; nickel atom [PMID 25583101]; picoxystrobin [PMID 33512557]; pyrimidifen [PMID 33512557]; rotenone [PMID 33512557]; tebufenpyrad [PMID 33512557]; valproic acid [PMID 29154799]; zidovudine [PMID 20370541].